THPO (Homo sapiens): relations recorded in Comparative Toxicogenomics Database
This database curates links between chemicals and genes. Its gene-to-gene pairs are inferred by rule, often only because both genes are linked to the same chemical, so the cited papers may not show a direct effect.

THPO catalyses a step that precedes the step catalysed by IL1B [PMID 20523355].
THPO changes the state of ATP5PF [PMID 15949477, 20523355]; BCL2 [PMID 17136320, 20523355]; BID [PMID 19464277, 20523355, 23660334]; CASP3 [PMID 19464277, 20523355, 23660334, 26884717]; IL2 [PMID 20523355, 22429591]; MMP2 [PMID 11929863, 17561096, 20523355]; PARP1 [PMID 20523355, 24100277]; PRNP [PMID 19697239, 20523355]; PTK2 [PMID 16124896, 17888894, 19464277, 20523355, 22440610, 22710416 and 2 more]; STAT3; STAT5A; TP53 [PMID 17136320, 20523355, 22886373].
THPO controls consumption of ethanol [PMID 20523355].
THPO controls expression of FLI1; GATA1; GP1BA; ITGA2B; ITGB3; MPL; ZFPM1.
THPO controls production of reactive oxygen species [PMID 20523355].
THPO has its expression controlled by NOG [PMID 27188386].
THPO is affected by Anagrelide [PMID 20586925]; CGP 52608 [PMID 28238834]; Dioxins [PMID 12948893]; LY294002 [PMID 20523355]; N-acetyl-L-cysteine [PMID 20523355]; Resveratrol [PMID 26160960]; StemRegenin 1 [PMID 26160960]; Trolox [PMID 20523355]; U0126 [PMID 20523355]; Zinc deficiency [PMID 16979875]; anagrelide [PMID 20586925]; anthra[1,9-cd]pyrazol-6(2H)-one [PMID 20523355]; benzo[a]pyrene [PMID 27901495, 32234424]; cadmium atom [PMID 24376830]; calcitriol [PMID 18379402]; copper(II) sulfate [PMID 19549813]; dibenziodolium [PMID 20523355]; dicrotophos [PMID 28302478]; dorsomorphin [PMID 27188386]; entinostat [PMID 27188386]; gemcitabine [PMID 20531411]; lipopolysaccharide [PMID 18437699]; methamphetamine [PMID 25290377]; nickel dichloride [PMID 18437699]; paracetamol [PMID 12601353, 29067470].
THPO is affected by phorbol 13-acetate 12-myristate [PMID 16979875]; sodium arsenite [PMID 29301061]; testosterone undecanoate [PMID 19074003]; triclosan [PMID 30510588]; urethane [PMID 28818685]; valproic acid [PMID 23179753, 25192806, 25979313, 26272509, 27188386].
THPO is in a complex with RORA.